Organism: Arabidopsis thaliana
EC: 2.3.3.16

Reactions catalysed:
Oxalacetic acid + Water + Acetyl-CoA => Coenzyme A + Hydrogen Ion + Citric acid

Function:
Peroxisomal citrate synthase required for the fatty acid respiration in seedlings, citrate being exported from peroxisomes into mitochondria during respiration of triacylglycerol (TAG). Indeed, complete respiration requires the transfer of carbon in the form of citrate from the peroxisome to the mitochondria.

Enzyme or complex: Citrate synthase 3, peroxisomal (CSY3, UniProt Q9SJH7)